Reaction: S-adenosyl-L-homocysteine (MNXM1102167) + 2 H(+) (MNXM1) + N-methylserotonin (MNXM739020) = S-adenosyl-L-methionine (MNXM1363767) + serotonin (MNXM357)
Mass and charge balanced.
Compounds:
- S-adenosyl-L-homocysteine (MNXM1102167; chebi:57856), C14H20N6O5S, charge 0, SMILES NC1=NC=NC2=C1N=CN2[C@@H]1O[C@H](CSCC[C@H]([NH3+])C(=O)[O-])[C@@H](O)[C@H]1O
- H(+) (MNXM1; mnx:PROTON), H, charge 1, SMILES [H+]
- N-methylserotonin (MNXM739020; chebi:48294), C11H14N2O, charge 0, SMILES CNCCC1=CNC2=C1C=C(O)C=C2
- S-adenosyl-L-methionine (MNXM1363767; chebi:59789), C15H23N6O5S, charge 1, SMILES C[S+](CC[C@H]([NH3+])C(=O)[O-])C[C@H]1O[C@@H](N2C=NC3=C2N=CN=C3N)[C@H](O)[C@@H]1O
- serotonin (MNXM357; chebi:350546), C10H13N2O, charge 1, SMILES [NH3+]CCC1=CNC2=C1C=C(O)C=C2

The same reaction in each source database:
- BiGG: S-Adenosyl-L-homocysteine + H+ + N-Methylserotonin = S-Adenosyl-L-methionine + Serotonin
- KEGG: S-Adenosyl-L-methionine + Serotonin <=> S-Adenosyl-L-homocysteine + N-Methylserotonin
- ModelSEED: S-Adenosyl-L-methionine + Serotonin = S-Adenosyl-homocysteine + H+ + N-Methylserotonin
- VMH: S-Adenosyl-L-methionine + Serotonin => h + S-Adenosyl-L-homocysteine + N-Methylserotonin

Names: S-Adenosyl-L-methionine:amine N-methyltransferase (srtn); S-adenosyl-L-methionine:amine N-methyltransferase; S-Adenosyl-L-methionine:amine N-methyltransferase; R02910; amine N-methyltransferase
EC numbers: 2.1.1.49 (amine N-methyltransferase)
Source identifiers: BiGG SRTNMTX, KEGG R02910, ModelSEED rxn02083, VMH SRTNMTX
MetaNetX MNXR197774
